A mathematical model

Component model_parameters
  values: T_a = 21 celsius, T_b = 38 celsius, delta_T = 1.57 celsius, kinc = 0.0258 W per kg C2
Component M_c
  values: t_day = 17.5 hour, t_night = 6.73 hour, day_length = 86400 second
  tprime = rem(time * 3600 * 1, day_length)
  M_c = {M_night if tprime / 3600 >= t_night and tprime / 3600 < t_day; otherwise M_day}
Component M
  values: M = 3.5 W per kg, km = 1.1375 per hour
  d(M)/dtime = (-km) * (M - M_c)
Component T
  values: T = 38.785 celsius, c = 3.47 kJ per kg C
  d(T)/dtime = c^(-1) * (M - k * (T - T_a))
Component k
  k = kb + kinc * (T - T_b)
Component T_day
  T_day = T_b + delta_T / 2
Component T_night
  T_night = T_b - delta_T / 2
Component kb
  values: M_b = 3 W per kg
  kb = M_b / (T_b - T_a)
Component M_day
  M_day = (kb + kinc * (T_day - T_b)) * (T_day - T_a)
Component M_night
  M_night = (kb + kinc * (T_night - T_b)) * (T_night - T_a)

This is Model Status (CellML model, repository NSR-Physiome/JSim).

Publication: PMID 17009101

This CellML model represents the "Baseline Model" in the published paper. The model runs in PCEnv and has been unit checked. All the units are balanced. Note that this model will not run in COR due to the presence of a "remainder" function. Note there are no figures in the paper showing the simuation results of this model. However we can say that the simulation output from the CellML model looks reasonable - the body temperature and metabolic rates have physiologically realistic values and oscillate over a 24 hour period according to day and night changes.
ABSTRACT: PURPOSE: To describe the pharmacodynamic effects of recombinant human interleukin-21 (IL-21) on core body temperature in cynomolgus monkeys using basic mechanisms of heat regulation. A major effort was devoted to compare the use of ordinary differential equations (ODEs) with stochastic differential equations (SDEs) in pharmacokinetic pharmacodynamic (PKPD) modelling. METHODS: A temperature model was formulated including circadian rhythm, metabolism, heat loss, and a thermoregulatory set-point. This model was formulated as a mixed-effects model based on SDEs using NONMEM. RESULTS: The effects of IL-21 were on the set-point and the circadian rhythm of metabolism. The model was able to describe a complex set of IL-21 induced phenomena, including 1) disappearance of the circadian rhythm, 2) no effect after first dose, and 3) high variability after second dose. SDEs provided a more realistic description with improved simulation properties, and further changed the model into one that could not be falsified by the autocorrelation function. CONCLUSIONS: The IL-21 induced effects on thermoregulation in cynomolgus monkeys are explained by a biologically plausible model. The quality of the model was improved by the use of SDEs.
The original paper reference is cited below:
PKPD model of interleukin-21 effects on thermoregulation in monkeys - application and evaluation of stochastic differential equations, Rune Viig Overgaard, Nick Holford, Klaus A. Rytved and Henrik Madsen, 2007, Pharmaceutical Research, 24, (2), 298-309. PubMed ID: 17009101